FANCM: innate immunity interactions
Curated in InnateDB. Organism: Homo sapiens.

APP physically associates with FANCM (physical association). protein array, PMID 21832049